MNXR182934: 1-Phosphatidyl-D-myo-inositol inositolphosphohydrolase (cyclic-phosphate-forming)

Reaction: 1D-myo-inositol 1,2-cyclic phosphate + 1,2-Diacyl-sn-glycerol = Phosphatidylinositol
Mass and charge balanced.
Compounds:
- 1D-myo-inositol 1,2-cyclic phosphate (MNXM2910; chebi:58484), C6H10O8P, charge -1, SMILES O=P1([O-])O[C@@H]2[C@H](O)[C@@H](O)[C@H](O)[C@@H](O)[C@@H]2O1
- 1,2-Diacyl-sn-glycerol (MNXM738571; seedM:cpd11423), C5H6O5*2, charge 0, SMILES [*]C(=O)OCC(CO)OC([*])=O
- Phosphatidylinositol (MNXM730331; seedM:cpd11715), C11H16O13P*2, charge -1, SMILES [*]C(=O)OC[C@@H](COP(=O)([O-])O[C@@H]1[C@H](O)[C@H](O)[C@@H](O)[C@H](O)[C@H]1O)OC([*])=O

The same reaction in each source database:
- ModelSEED rxn39394 (1-Phosphatidyl-D-myo-inositol inositolphosphohydrolase (cyclic-phosphate-forming)): Phosphatidylinositol = D-myo-Inositol 1,2-cyclic phosphate + 1,2-Diacyl-sn-glycerol
